Regulon: NrdR regulon
Species: Vibrio cholerae O1 biovar eltor str. N16961
Database: RegPrecise 3
Biological process: Deoxyribonucleotide biosynthesis
Effector: Deoxyribonucleotides
Regulator family: NrdR
Regulator locus tag: VC2272
Regulog: NrdR - Vibrionales
Regulator type: Transcription factor
Regulation mode: repressor
Size: 5 genes in 2 operons
Method: comparative genomics reconstruction; positions are relative to the first gene's start codon

Regulated operons:
Operon nrdD-nrdG
  Sites: CCACAACATATAGTGT at -89 (score 5.4); TAGCCCTATATAGTGT at -58 (score 4.4)
  nrdD (VCA0511): Ribonucleotide reductase of class III (anaerobic), large subunit (EC 1.17.4.2)
  nrdG (VCA0512): Ribonucleotide reductase of class III (anaerobic), activating protein (EC 1.97.1.4)
Operon nrdA-nrdB-yfaE
  Sites: CCCCTACATATAGTGT at -124 (score 5.4); ACACTATATGTAGGGC at -103 (score 4.4)
  nrdA (VC1256): Ribonucleotide reductase of class Ia (aerobic), alpha subunit (EC 1.17.4.1)
  nrdB (VC1255): Ribonucleotide reductase of class Ia (aerobic), beta subunit (EC 1.17.4.1)
  yfaE (VC1254): Ferredoxin
